Pathway: gluconeogenesis
Organism: Yersinia pseudotuberculosis serotype I (strain IP32953)

Class: Carbohydrate biosynthesis

Member: Fructose-1,6-bisphosphatase class 1, gene fbp (YPTB0456), UniProt Q66F84, EC 3.1.3.11
  beta-D-fructose 1,6-bisphosphate + H2O = beta-D-fructose 6-phosphate + phosphate [RHEA:11064]
  Cofactors: Mg(2+)
  Location: Cytoplasm
  Evidence for the pathway: by sequence model
Member: Phosphoenolpyruvate carboxykinase (ATP), gene pckA (YPTB3762), UniProt Q664K7, EC 4.1.1.49
  oxaloacetate + ATP = phosphoenolpyruvate + ADP + CO2 [RHEA:18617]
  Cofactors: Mn(2+)
  Location: Cytoplasm
  Function: Involved in the gluconeogenesis. Catalyzes the conversion of oxaloacetate (OAA) to phosphoenolpyruvate (PEP) through direct phosphoryl transfer between the nucleoside triphosphate and OAA.
  Evidence for the pathway: by sequence model
Member: Glucose-6-phosphate isomerase, gene pgi (YPTB3649), UniProt Q664W9, EC 5.3.1.9
  alpha-D-glucose 6-phosphate = beta-D-fructose 6-phosphate [RHEA:11816]
  Location: Cytoplasm
  Function: Catalyzes the reversible isomerization of glucose-6-phosphate to fructose-6-phosphate.
  Evidence for the pathway: by sequence model
Member: Triosephosphate isomerase, gene tpiA (YPTB0081), UniProt Q66GA1, EC 5.3.1.1
  D-glyceraldehyde 3-phosphate = dihydroxyacetone phosphate [RHEA:18585]
  Location: Cytoplasm
  Evidence for the pathway: by sequence model
